hsa-miR-376a-3p
Organism: Homo sapiens
Identifier: MIMAT0000729

Regulation collected from pathway and interaction resources:
- HDAC9 (Histone deacetylase 9) represses transcription of hsa-miR-376a-3p [TransmiR; PMID 25613642]
- HNF4A (Hepatocyte nuclear factor 4-alpha) induces transcription of hsa-miR-376a-3p [TransmiR; PMID 23775631]